DDT
Bos taurus, Comparative Toxicogenomics Database, MeSH D003634

DDT results in decreased expression of mRNA:
- AKR1B1, GJA1, GJB1, GJB2, PLAC1 (PMID 27894940)
- OXTR (PMID 34343560)
- PTGS2 (PMID 22230338)

DDT results in increased expression of mRNA:
- CYP11A1, HSD3B1, PTGES2 (PMID 27894940)
- AKR1B1 (PMID 22230338)
- OXT (PMID 19383538)

DDT binds to protein:
- ALB (PMID 12049848)

DDT results in increased secretion of protein modified form:
- OXT (PMID 27894940)

DDT affects the expression of mRNA:
- PAM (PMID 20633573)

Effects on cell and tissue processes:
- DDT results in increased negative regulation of diacylglycerol biosynthetic process, in Cervix Uteri, Myometrium (PMID 34343560)
- [DDT results in increased negative regulation of diacylglycerol biosynthetic process] which results in decreased abundance of Diglycerides, in Cervix Uteri, Myometrium (PMID 34343560)
- DDT results in increased negative regulation of inositol trisphosphate biosynthetic process, in Cervix Uteri, Myometrium (PMID 34343560)
- [DDT results in increased negative regulation of inositol trisphosphate biosynthetic process] which results in decreased abundance of Inositol 1,4,5-Trisphosphate, in Cervix Uteri, Myometrium (PMID 34343560)
- DDT results in increased negative regulation of uterine smooth muscle contraction, in Cervix Uteri, Myometrium (PMID 34343560)
- DDT results in increased positive regulation of estradiol secretion, in Placenta (PMID 27894940)
- DDT results in increased positive regulation of progesterone secretion, in Placenta (PMID 27894940)
